Vascular Origin of Epilepsy
Vascular Integrity and Signaling Determining Brain Development, Network Excitability, and Epileptogenesis. Jugajyoti Baruah, et al. Front Physiol. 2019;10:1583. PMC6987412, F2

The Vascular Origin of Epilepsy. (A) Schema depicting the Vgat fl/fl or control embryonic telencephalon at day 15 that has normal periventricular vascular network (red lattice pattern) and a normal endothelial GABA signaling pathway that promotes long distance tangential migration of GABAergic interneurons (green) from the ventral telencephalon. A single vessel has been magnified to illustrate the positive feedback GABA signaling pathway that exists in normal telencephalic endothelial cells (red). Endothelial GABA activates GABAA receptors, thereby triggering Ca2+ influx and endothelial cell proliferation. Vesicular GABA transporter (VGAT) is the primary mechanism for GABA release from telencephalic endothelial cells at embryonic day 15 (). Endothelial GABA release thus has autocrine roles in stimulating angiogenesis (↑) and paracrine roles in promoting long distance GABAergic neuronal migration in the embryonic telencephalon. (B) Schema depicting altered vascular profiles in Vgat ECKO telencephalon (red dotted pattern) in which there is complete loss of endothelial GABA secretion that causes GABAergic interneurons to stall in the ventral telencephalon. This has significant consequences for GABAergic neuronal tangential migration, resulting in neuronal reductions and abnormal cortical distribution in Vgat ECKO telencephalon. Magnification of a single vessel to depict abnormal Vgat ECKO endothelial cells (blue) and how lack of GABA release from these endothelial cells affects the positive feedback of GABA-GABAA receptor signaling, which in turn significantly affects angiogenesis-related gene expression (↓). Lack of endothelial GABA release also affects paracrine signaling and impairs long-distance migration of GABAergic interneurons.

Text mining of the figure suggests these Homo sapiens genes: SLC32A1, PTPRU
